Organism: Homo sapiens
EC: 3.1.3.16, 3.1.3.48
Specific function: Protein phosphatase that mediates dephosphorylation of proteins phosphorylated on Tyr and Ser/Thr residues. In vitro, it can dephosphorylate p44-ERK1 (MAPK3) but not p54 SAPK-beta (MAPK10) in vitro. Able to enhance activation of JNK and p38 (MAPK14).

Reactions:
Protein tyrosine phosphate + Water = protein tyrosine + Phosphate (experimental data)
A phosphoprotein + Water = a protein + Phosphate (experimental data)

Associated metabolites:
Water; Phosphate

Gene Ontology:
Biological process: peptidyl-tyrosine dephosphorylation
Cellular component: cytosol; nucleus
Molecular function: protein tyrosine phosphatase activity; protein tyrosine/serine/threonine phosphatase activity

Protein: Dual specificity protein phosphatase 23 (gene DUSP23, UniProt Q9BVJ7, HMDBP11722, locus 1q23.2); also called Low molecular mass dual specificity phosphatase 3, VH1-like phosphatase Z, LDP-3